Text mining of the figure suggests these Homo sapiens genes: MAVS, TRAF2, TRAF3, TRAF6, TRAF5, IRF3, IRF7

Caption: RLR signaling pathways. Binding of viral components to RIG-I and MDA5 induces their interaction with MAVS via their common CARDs. MAVS activates two signaling cascades leading to the production of immune factors. The TRAF2/5/6–IKK complex–NF-κB pathway induces transcription of proinflammatory cytokines, whereas the TRAF2/3/5/6–TBK1 complex–IRF3/7 pathway induces the expression of type I IFN genes.
Paper: Regulation of MAVS Expression and Signaling Function in the Antiviral Innate Immune Response. Zhihua Ren, et al. Front Immunol. 2020;11:1030. PMC7267026, F2
Pathway figure: RLR signaling pathways
